Organism: Homo sapiens

Components:
1. BMI1 (Polycomb complex protein BMI-1, UniProt P35226)
2. PHC1 (Polyhomeotic-like protein 1, UniProt P78364)
3. RNF2 (E3 ubiquitin-protein ligase RING2, UniProt Q99496)
4. CBX8 (Chromobox protein homolog 8, UniProt Q9HC52)

EC: 2.3.2.27
PDB structures: 2H0D, 7ND1
Evidence: biological system reconstruction evidence based on inference from background scientific knowledge used in manual assertion (ECO:0005547)
References: PMID 34592789, PMID 34680880, PMID 34009336, PMID 33202645, PMID 28087428

Complex: Polycomb repressive complex 1, RING2-PCGF4-CBX8-PHC1 variant
Complex Portal accession: CPX-7554
Also called: RING1B-BMI1-CBX8-PHC1 complex; cPRC1.4 complex; Canonical PRC1 complex

E3 ubiquitin-protein ligase that acts as a transcriptional repressor by mediating the monoubiquitination of Lys-119 of histone H2A, compacting chromatin, stalling RNA polymerase II and transcriptionally silencing genes. CBX8 appears to be active during mitosis and interacts with the phosphatidylinositol 3,4,5-trisphosphate 3-phosphatase and dual-specificity protein phosphatase PTEN (P60484).

Properties: The RNF2 and PCGF components associate through extensive contacts between partially hydrophilic surfaces of their RING fingers, forming a heterodimeric RING ubiquitin ligase. The Ub-like motif in RNF2 binds the CBX protein. Ub-like motifs of PCGF2/4 proteins bind PHC family members. PRC1 aggregates may form in a cooperativity-driven, hierarchical manner, for example through heterodimerization of RING1-RNF2. MBT domain (IPR004092) proteins are often found associated with these complexes.

Gene Ontology: chromatin (GO:0000785); heterochromatin formation (GO:0031507); PRC1 complex (GO:0035102); negative regulation of DNA-templated transcription (GO:0045892); histone ubiquitin ligase activity (H2A-K119 specific) (GO:0140862)